Pathway: peptidoglycan biosynthesis
Organism: Shewanella woodyi (strain ATCC 51908 / MS32)

Class: Cell wall biogenesis

Member: D-alanine--D-alanine ligase, gene ddl (Swoo_2674), UniProt B1KI99, EC 6.3.2.4
  2 D-alanine + ATP = D-alanyl-D-alanine + ADP + phosphate + H(+) [RHEA:11224]
  Cofactors: Mg(2+), Mn(2+)
  Location: Cytoplasm
  Function: Cell wall formation.
  Evidence for the pathway: by sequence model
Member: Phospho-N-acetylmuramoyl-pentapeptide-transferase, gene mraY (Swoo_4536), UniProt B1KKY0, EC 2.7.8.13
  UDP-N-acetyl-alpha-D-muramoyl-L-alanyl-gamma-D-glutamyl-meso-2,6-diaminopimeloyl-D-alanyl-D-alanine + di-trans,octa-cis-undecaprenyl phosphate = di-trans,octa-cis-undecaprenyl diphospho-N-acetyl-alpha-D-muramoyl-L-alanyl-D-glutamyl-meso-2,6-diaminopimeloyl-D-alanyl-D-alanine + UMP [RHEA:28386]
  Cofactors: Mg(2+)
  Location: Cell inner membrane; Multi-pass membrane protein
  Evidence for the pathway: by sequence model
Member: UDP-N-acetylglucosamine 1-carboxyvinyltransferase, gene murA (Swoo_4227), UniProt B1KII7, EC 2.5.1.7
  phosphoenolpyruvate + UDP-N-acetyl-alpha-D-glucosamine = UDP-N-acetyl-3-O-(1-carboxyvinyl)-alpha-D-glucosamine + phosphate [RHEA:18681]
  Location: Cytoplasm
  Function: Cell wall formation. Adds enolpyruvyl to UDP-N-acetylglucosamine.
  Evidence for the pathway: by sequence model
Member: UDP-N-acetylmuramate--L-alanine ligase, gene murC (Swoo_4532), UniProt B1KKX6, EC 6.3.2.8
  UDP-N-acetyl-alpha-D-muramate + L-alanine + ATP = UDP-N-acetyl-alpha-D-muramoyl-L-alanine + ADP + phosphate + H(+) [RHEA:23372]
  Location: Cytoplasm
  Evidence for the pathway: by sequence model
Member: UDP-N-acetylglucosamine--N-acetylmuramyl-(pentapeptide) pyrophosphoryl-undecaprenol N-acetylglucosamine transferase, gene murG (Swoo_4533), UniProt B1KKX7, EC 2.4.1.227
  di-trans,octa-cis-undecaprenyl diphospho-N-acetyl-alpha-D-muramoyl-L-alanyl-D-glutamyl-meso-2,6-diaminopimeloyl-D-alanyl-D-alanine + UDP-N-acetyl-alpha-D-glucosamine = di-trans,octa-cis-undecaprenyl diphospho-[N-acetyl-alpha-D-glucosaminyl-(1->4)]-N-acetyl-alpha-D-muramoyl-L-alanyl-D-glutamyl-meso-2,6-diaminopimeloyl-D-alanyl-D-alanine + UDP + H(+) [RHEA:31227]
  Location: Cell inner membrane; Peripheral membrane protein; Cytoplasmic side
  Evidence for the pathway: by sequence model
Member: Glutamate racemase, gene murI (Swoo_4709), UniProt B1KN02, EC 5.1.1.3
  L-glutamate = D-glutamate [RHEA:12813]
  Function: Provides the (R)-glutamate required for cell wall biosynthesis.
  Evidence for the pathway: by sequence model
